Organism: Homo sapiens
Source: TRRUST v2
Content: regulatory links found by sentence-based text mining and checked by hand

Targets, direction not stated (1):
- INS (insulin): PMID 10545951, 16461554

Transcription factor: NEUROD1 (neuronal differentiation 1)
